Possible Homo sapiens genes, matched automatically to the figure's text: GAPDH, TRADD, FADD, TRAF2

Caption: Model: TTP transition from “hypo- to hypermodified” determines its functional switch. Top panel, Western blot of whole cell lysates obtained from TNFα-induced MEF (time points as indicated; + indicates BMS added 30 min after TNFα treatment), showing the characteristics of JNK activation (top panel) in direct comparison with the course of TTP patterning (middle panel); LMW-TTP appears related to transient JNK activation (0–45 min), whereas prolonged JNK activity is in line with the expression of HMW-TTP, which disappears in favor of LMW-TTP, as soon as JNK becomes inactive. Bottom panel, schematic depiction of TNFR1 induced cross-talk between NF-κB and JNK signaling cascades fused with our observations on TTP behavior; TNFα induction results in activation of both the IκB kinase cascade ending at NF-κB activation (left side) as well as the JNK pathway (right side). NF-κB activation proceeds faster, preventing prolonged JNK activation by inducing transcription of negative regulators of JNK, including Gadd45b. This scenario results in NF-κB-mediated target gene expression being indispensable for the regulation of inflammation as well as cell survival. Tristetraprolin, constituting an immediate early NF-κB target gene, is produced rapidly after induction and runs through alternating modification states throughout the course of a TNFα response (top panel, see also C); at very early time points low TTP levels appear, which increase upon time to reach a maximum and finally rapidly disappear. Based on our results, we postulate that lower doses of TTP can only be accessible by p38α, for example, to produce LMW-species that act on the inhibition of NF-κB activity. During this time frame, other MAPKs, such as MEKK1 for example, would be blocked until TTP has reached a specific level and not until then generate the observed HMW species that would subsequently be ubiquitinated by TRAF2. This would be in agreement with our finding that p38α overrules MEKK1 function toward TTP and allow the correct timing for JNK activation; consequently, “hypermodified” TTP would no longer act on NF-κB but actively contribute to JNK activation instead and therefore constitute a balancer in the cross-talk between these signaling cascades.
Paper: Novel Phosphorylation-dependent Ubiquitination of Tristetraprolin by Mitogen-activated Protein Kinase/Extracellular Signal-regulated Kinase Kinase Kinase 1 (MEKK1) and Tumor Necrosis Factor Receptor-associated Factor 2 (TRAF2). Yvonne M. Schichl, et al. J Biol Chem. 2011 Nov 4;286(44):38466-38477. PMC3207473, F7
Pathway figure: Model: TTP transition from “hypo- to hypermodified” determines its functional switch
